Curated chemical-gene interactions, Comparative Toxicogenomics Database
Organism: Bos taurus

The compound results in decreased activity of protein:
- CTSB, CTSL (PMID 16671891)
- GSR (PMID 9175718)

The compound results in increased metabolism of protein:
- ALB (PMID 20211157)

Interactions in context:
- Catechin inhibits the reaction [the compound results in increased metabolism of ALB protein] (PMID 20211157)

Compound: Pyruvaldehyde (MeSH D011765)
